Relations of Homo sapiens 3-oxopalmitoyl-CoA(4-) in HumanCyc, through Pathway Commons
The pairs below are inferred automatically from reactions and complexes. Any citations are for those, not for the pair itself.

3-oxopalmitoyl-CoA(4-) is produced from malonyl-CoA(5-); myristoyl-CoA(4-).